Polypeptide chain elongation in Neisseria meningitidis serogroup B / serotype 15 (strain H44/76)

Class: Protein biosynthesis

Member: Elongation factor P, gene efp, UniProt E6MVW0
  Location: Cytoplasm
  Function: Involved in peptide bond synthesis. Stimulates efficient translation and peptide-bond synthesis on native or reconstituted 70S ribosomes in vitro. Probably functions indirectly by altering the affinity of the ribosome for aminoacyl-tRNA, thus increasing their reactivity as acceptors for peptidyl transferase.
  Evidence for the pathway: by sequence model
